superpathway of (Kdo) 2 -lipid A biosynthesis (KDO-NAGLIPASYN-PWY)

Organism: Pseudomonas aeruginosa PAO1
Source: PAMDB

Proteins
UDP-3-O-[3-hydroxymyristoyl] N-acetylglucosamine deacetylase (lpxC, PA4406); Lipid-A-disaccharide synthase (lpxB, PA3643); Acyl-[acyl-carrier-protein]--UDP-N-acetylglucosamine O-acyltransferase (lpxA, PA3644); 3-deoxy-manno-octulosonate cytidylyltransferase (kdsB, PA2979); 3-deoxy-D-manno-octulosonic-acid transferase (waaA, PA4988); Tetraacyldisaccharide 4'-kinase (lpxK, PA2981); 2-dehydro-3-deoxyphosphooctonate aldolase (kdsA, PA3636); probable lauroyl acyltransferase (PA3242)

Metabolites
Hydrogen ion; ATP; ADP; Water; phosphate; diphosphate; acetate; phosphoenolpyruvate; D-arabinose 5-phosphate; D-ribulose 5-phosphate; 3-deoxy-D-manno-octulosonate; UDP-N-acetyl-α-D-glucosamine; 3-deoxy-D-manno-octulosonate 8-phosphate; UMP; CMP; CMP-3-deoxy-α-D-manno-octulosonate; UDP; CTP; UDP-3-O-(3-Hydroxytetradecanoyl)-D-glucosamine; UDP-3-O-[(3R)-3-hydroxymyristoyl]-N-acetyl-α-D-glucosamine; UDP-2,3-bis(O-(3R)-3-Hydroxymyristoyl)-alpha-D-glucosamine; 2,3-bis[(3R)-3-hydroxymyristoyl]-α-D-glucosaminyl 1-phosphate; lipid A disaccharide; (2-N,3-O-bis(3-Hydroxytetradecanoyl)-4-O-phosphono-beta-D-glucosaminyl)-(1->6)-(2-N,3-O-bis(3-hydroxytetradecanoyl)-beta-D-glucosaminyl phosphate); α-Kdo-(2→6)-lipid IVA; α-Kdo-(2->4)-α-Kdo-(2->6)-lipid IVA; α-Kdo-(2->4)-α-Kdo-(2->6)-(lauroyl)-lipid IVA; α-D-Kdo-(2→4)-α-D-Kdo-(2→6)-lipid A; Kdo2-(palmitoleoyl)-lipid IVA; (Kdo)2-lipid A, cold adapted